Reactions with no subsystem in Ogataea polymorpha (part 6 of 8)
Subsystem of hanpo-GEM, a genome-scale metabolic model of Ogataea polymorpha. It holds 1245 reactions and 360 genes.

reaction | equation | compartment | EC | gene rule | PMID
t_0192: PC phospholipase D (1-18:1, 2-18:2), cell envelope | phosphatidylcholine (1-18:1, 2-18:2) + H2O → phosphatidate (1-18:1, 2-18:2) + choline + H+ | cell envelope | - | Hanpo2_97364 | -
t_0544: phosphatidate (1-18:1, 2-18:2) transport, ER membrane-cell envelope | phosphatidate (1-18:1, 2-18:2) [endoplasmic reticulum membrane] ⇌ phosphatidate (1-18:1, 2-18:2) [cell envelope] | several | - | - | -
t_0580: phosphatidylcholine (1-18:1, 2-18:2) transport, ER membrane-lipid particle | phosphatidylcholine (1-18:1, 2-18:2) [endoplasmic reticulum membrane] ⇌ phosphatidylcholine (1-18:1, 2-18:2) [lipid particle] | several | - | - | -
t_0394: PC phospholipase A2 (1-18:1, 2-18:2), lipid particle | phosphatidylcholine (1-18:1, 2-18:2) + H2O → linoleate + H+ + 1-acylglycerophosphocholine (18:1) | lipid particle | - | Hanpo2_16477 | -
t_0586: phosphatidylcholine (1-18:1, 2-18:2) transport, ER membrane-mitochondrial membrane | phosphatidylcholine (1-18:1, 2-18:2) [endoplasmic reticulum membrane] ⇌ phosphatidylcholine (1-18:1, 2-18:2) [mitochondrial membrane] | several | - | - | -
t_0667: phosphatidylcholine (1-18:1, 2-18:2) [endoplasmic reticulum membrane] SLIME rxn | phosphatidylcholine (1-18:1, 2-18:2) [endoplasmic reticulum membrane] → 0.28044 C18:2 chain [cytoplasm] + 0.76809 phosphatidylcholine backbone [cytoplasm] + 0.28246 C18:1 chain [cytoplasm] | several | - | - | -
t_0107: DAG kinase (1-18:1, 2-18:2), endoplasmic reticulum membrane | diglyceride (1-18:1, 2-18:2) + CTP → phosphatidate (1-18:1, 2-18:2) + H+ + CDP | endoplasmic reticulum membrane | - | Hanpo2_46610 | -
t_0550: phosphatidate (1-18:1, 2-18:2) transport, ER membrane-Golgi membrane | phosphatidate (1-18:1, 2-18:2) [endoplasmic reticulum membrane] ⇌ phosphatidate (1-18:1, 2-18:2) [Golgi membrane] | several | - | - | -
t_0556: phosphatidate (1-18:1, 2-18:2) transport, ER membrane-mitochondrial membrane | phosphatidate (1-18:1, 2-18:2) [endoplasmic reticulum membrane] ⇌ phosphatidate (1-18:1, 2-18:2) [mitochondrial membrane] | several | - | - | -
t_0095: CDP-diacylglycerol synthase (1-18:1, 2-18:2), mitochondrial membrane | phosphatidate (1-18:1, 2-18:2) + CTP + H+ ⇌ CDP-diacylglycerol (1-18:1, 2-18:2) + diphosphate | mitochondrial membrane | - | Hanpo2_80848 | -
t_0232: phosphatidylglycerolphosphate synthase (1-18:1, 2-18:2), mitochondrial membrane | CDP-diacylglycerol (1-18:1, 2-18:2) + glycerol 3-phosphate → 3-(3-sn-phosphatidyl)-sn-glycerol 1-phosphate (1-18:1, 2-18:2) + H+ + CMP | mitochondrial membrane | - | Hanpo2_49985 | -
t_0562: phosphatidate (1-18:1, 2-18:2) transport, ER membrane-vacuolar membrane | phosphatidate (1-18:1, 2-18:2) [endoplasmic reticulum membrane] ⇌ phosphatidate (1-18:1, 2-18:2) [vacuolar membrane] | several | - | - | -
t_0158: PA phosphatase (1-18:1, 2-18:2), vacuolar membrane | phosphatidate (1-18:1, 2-18:2) + H2O → diglyceride (1-18:1, 2-18:2) + phosphate | vacuolar membrane | - | Hanpo2_103253 | -
t_0526: diglyceride (1-18:1, 2-18:2) transport, ER membrane-vacuolar membrane | diglyceride (1-18:1, 2-18:2) [endoplasmic reticulum membrane] ⇌ diglyceride (1-18:1, 2-18:2) [vacuolar membrane] | several | - | - | -
t_0124: diacylglycerol acyltransferase (1-18:1, 2-18:2, 3-18:1), endoplasmic reticulum membrane | diglyceride (1-18:1, 2-18:2) + oleoyl-CoA → triglyceride (1-18:1, 2-18:2, 3-18:1) + CoA | endoplasmic reticulum membrane | - | Hanpo2_74573 | -
t_0125: diacylglycerol acyltransferase (1-18:1, 2-18:2, 3-18:2), endoplasmic reticulum membrane | linoleoyl-CoA + diglyceride (1-18:1, 2-18:2) → triglyceride (1-18:1, 2-18:2, 3-18:2) + CoA | endoplasmic reticulum membrane | - | Hanpo2_74573 | -
t_0134: ethanolaminephosphotransferase (1-18:1, 2-18:2), endoplasmic reticulum membrane | diglyceride (1-18:1, 2-18:2) + CDP-ethanolamine → phosphatidylethanolamine (1-18:1, 2-18:2) + H+ + CMP | endoplasmic reticulum membrane | - | Hanpo2_15199 | -
t_0214: PE methyltransferase (1-18:1, 2-18:2), endoplasmic reticulum membrane | phosphatidylethanolamine (1-18:1, 2-18:2) + S-adenosyl-L-methionine → phosphatidyl-N-methylethanolamine (1-18:1, 2-18:2) + H+ + S-adenosyl-L-homocysteine | endoplasmic reticulum membrane | - | Hanpo2_78289 | -
t_0262: phosphatidyl-N-methylethanolamine methyltransferase (1-18:1, 2-18:2), endoplasmic reticulum membrane | phosphatidyl-N-methylethanolamine (1-18:1, 2-18:2) + S-adenosyl-L-methionine → phosphatidyl-N,N-dimethylethanolamine (1-18:1, 2-18:2) + H+ + S-adenosyl-L-homocysteine | endoplasmic reticulum membrane | - | Hanpo2_78289 | -
t_0256: phosphatidyl-N,N-dimethylethanolamine methyltransferase (1-18:1, 2-18:2), endoplasmic reticulum membrane | phosphatidyl-N,N-dimethylethanolamine (1-18:1, 2-18:2) + S-adenosyl-L-methionine → phosphatidylcholine (1-18:1, 2-18:2) + H+ + S-adenosyl-L-homocysteine | endoplasmic reticulum membrane | - | Hanpo2_78289 | -
t_0592: phosphatidylethanolamine (1-18:1, 2-18:2) transport, ER membrane-cell envelope | phosphatidylethanolamine (1-18:1, 2-18:2) [endoplasmic reticulum membrane] ⇌ phosphatidylethanolamine (1-18:1, 2-18:2) [cell envelope] | several | - | - | -
t_0226: PE phospholipase B (1-18:1, 2-18:2), cell envelope | phosphatidylethanolamine (1-18:1, 2-18:2) + H2O → linoleate + H+ + 1-acylglycerophosphoethanolamine (18:1) | cell envelope | - | Hanpo2_15456 | -
r_3057: LPE phospholipase B (18:1), cell envelope | H2O + 1-acylglycerophosphoethanolamine (18:1) → H+ + oleate + sn-glycero-3-phosphoethanolamine | cell envelope | - | Hanpo2_15456 | -
t_0655: phosphatidylethanolamine (1-18:1, 2-18:2) [endoplasmic reticulum membrane] SLIME rxn | phosphatidylethanolamine (1-18:1, 2-18:2) [endoplasmic reticulum membrane] → 0.28044 C18:2 chain [cytoplasm] + 0.74201 phosphatidylethanolamine backbone [cytoplasm] + 0.28246 C18:1 chain [cytoplasm] | several | - | - | -
t_0514: diglyceride (1-18:1, 2-18:2) transport, ER membrane-Golgi membrane | diglyceride (1-18:1, 2-18:2) [endoplasmic reticulum membrane] ⇌ diglyceride (1-18:1, 2-18:2) [Golgi membrane] | several | - | - | -
t_0520: diglyceride (1-18:1, 2-18:2) transport, ER membrane-mitochondrial membrane | diglyceride (1-18:1, 2-18:2) [endoplasmic reticulum membrane] ⇌ diglyceride (1-18:1, 2-18:2) [mitochondrial membrane] | several | - | - | -
t_0532: diglyceride (1-18:1, 2-18:2) transport, ER membrane-nucleus | diglyceride (1-18:1, 2-18:2) [endoplasmic reticulum membrane] ⇌ diglyceride (1-18:1, 2-18:2) [nucleus] | several | - | - | -
t_0538: diglyceride (1-18:1, 2-18:2) transport, ER membrane-cytoplasm | diglyceride (1-18:1, 2-18:2) [endoplasmic reticulum membrane] ⇌ diglyceride (1-18:1, 2-18:2) [cytoplasm] | several | - | - | -
t_0115: diacylglycerol acyltransferase (1-16:0, 2-18:1, 3-18:2), endoplasmic reticulum membrane | linoleoyl-CoA + diglyceride (1-16:0, 2-18:1) → triglyceride (1-16:0, 2-18:1, 3-18:2) + CoA | endoplasmic reticulum membrane | - | Hanpo2_74573 | -
t_0117: diacylglycerol acyltransferase (1-16:0, 2-18:2, 3-18:2), endoplasmic reticulum membrane | linoleoyl-CoA + diglyceride (1-16:0, 2-18:2) → triglyceride (1-16:0, 2-18:2, 3-18:2) + CoA | endoplasmic reticulum membrane | - | Hanpo2_74573 | -
t_0123: diacylglycerol acyltransferase (1-18:1, 2-18:1, 3-18:2), endoplasmic reticulum membrane | linoleoyl-CoA + diglyceride (1-18:1, 2-18:1) → triglyceride (1-18:1, 2-18:1, 3-18:2) + CoA | endoplasmic reticulum membrane | - | Hanpo2_74573 | -
t_0570: phosphatidylcholine (1-16:0, 2-18:2) transport, ER membrane-cell envelope | phosphatidylcholine (1-16:0, 2-18:2) [endoplasmic reticulum membrane] ⇌ phosphatidylcholine (1-16:0, 2-18:2) [cell envelope] | several | - | - | -
t_0182: PC phospholipase B (1-16:0, 2-18:2), cell envelope | phosphatidylcholine (1-16:0, 2-18:2) + H2O → linoleate + H+ + 1-acylglycerophosphocholine (16:0) | cell envelope | - | Hanpo2_15456 | -
t_0188: PC phospholipase D (1-16:0, 2-18:2), cell envelope | phosphatidylcholine (1-16:0, 2-18:2) + H2O → phosphatidate (1-16:0, 2-18:2) + choline + H+ | cell envelope | - | Hanpo2_97364 | -
t_0540: phosphatidate (1-16:0, 2-18:2) transport, ER membrane-cell envelope | phosphatidate (1-16:0, 2-18:2) [endoplasmic reticulum membrane] ⇌ phosphatidate (1-16:0, 2-18:2) [cell envelope] | several | - | - | -
t_0576: phosphatidylcholine (1-16:0, 2-18:2) transport, ER membrane-lipid particle | phosphatidylcholine (1-16:0, 2-18:2) [endoplasmic reticulum membrane] ⇌ phosphatidylcholine (1-16:0, 2-18:2) [lipid particle] | several | - | - | -
t_0390: PC phospholipase A2 (1-16:0, 2-18:2), lipid particle | phosphatidylcholine (1-16:0, 2-18:2) + H2O → linoleate + H+ + 1-acylglycerophosphocholine (16:0) | lipid particle | - | Hanpo2_16477 | -
t_0582: phosphatidylcholine (1-16:0, 2-18:2) transport, ER membrane-mitochondrial membrane | phosphatidylcholine (1-16:0, 2-18:2) [endoplasmic reticulum membrane] ⇌ phosphatidylcholine (1-16:0, 2-18:2) [mitochondrial membrane] | several | - | - | -
t_0663: phosphatidylcholine (1-16:0, 2-18:2) [endoplasmic reticulum membrane] SLIME rxn | phosphatidylcholine (1-16:0, 2-18:2) [endoplasmic reticulum membrane] → 0.28044 C18:2 chain [cytoplasm] + 0.74205 phosphatidylcholine backbone [cytoplasm] + 0.25642 C16:0 chain [cytoplasm] | several | - | - | -
t_0103: DAG kinase (1-16:0, 2-18:2), endoplasmic reticulum membrane | diglyceride (1-16:0, 2-18:2) + CTP → phosphatidate (1-16:0, 2-18:2) + H+ + CDP | endoplasmic reticulum membrane | - | Hanpo2_46610 | -
t_0546: phosphatidate (1-16:0, 2-18:2) transport, ER membrane-Golgi membrane | phosphatidate (1-16:0, 2-18:2) [endoplasmic reticulum membrane] ⇌ phosphatidate (1-16:0, 2-18:2) [Golgi membrane] | several | - | - | -
t_0552: phosphatidate (1-16:0, 2-18:2) transport, ER membrane-mitochondrial membrane | phosphatidate (1-16:0, 2-18:2) [endoplasmic reticulum membrane] ⇌ phosphatidate (1-16:0, 2-18:2) [mitochondrial membrane] | several | - | - | -
t_0091: CDP-diacylglycerol synthase (1-16:0, 2-18:2), mitochondrial membrane | phosphatidate (1-16:0, 2-18:2) + CTP + H+ ⇌ CDP-diacylglycerol (1-16:0, 2-18:2) + diphosphate | mitochondrial membrane | - | Hanpo2_80848 | -
t_0228: phosphatidylglycerolphosphate synthase (1-16:0, 2-18:2), mitochondrial membrane | CDP-diacylglycerol (1-16:0, 2-18:2) + glycerol 3-phosphate → 3-(3-sn-phosphatidyl)-sn-glycerol 1-phosphate (1-16:0, 2-18:2) + H+ + CMP | mitochondrial membrane | - | Hanpo2_49985 | -
t_0558: phosphatidate (1-16:0, 2-18:2) transport, ER membrane-vacuolar membrane | phosphatidate (1-16:0, 2-18:2) [endoplasmic reticulum membrane] ⇌ phosphatidate (1-16:0, 2-18:2) [vacuolar membrane] | several | - | - | -
t_0154: PA phosphatase (1-16:0, 2-18:2), vacuolar membrane | phosphatidate (1-16:0, 2-18:2) + H2O → diglyceride (1-16:0, 2-18:2) + phosphate | vacuolar membrane | - | Hanpo2_103253 | -
t_0522: diglyceride (1-16:0, 2-18:2) transport, ER membrane-vacuolar membrane | diglyceride (1-16:0, 2-18:2) [endoplasmic reticulum membrane] ⇌ diglyceride (1-16:0, 2-18:2) [vacuolar membrane] | several | - | - | -
t_0116: diacylglycerol acyltransferase (1-16:0, 2-18:2, 3-18:1), endoplasmic reticulum membrane | diglyceride (1-16:0, 2-18:2) + oleoyl-CoA → triglyceride (1-16:0, 2-18:2, 3-18:1) + CoA | endoplasmic reticulum membrane | - | Hanpo2_74573 | -
t_0130: ethanolaminephosphotransferase (1-16:0, 2-18:2), endoplasmic reticulum membrane | diglyceride (1-16:0, 2-18:2) + CDP-ethanolamine → phosphatidylethanolamine (1-16:0, 2-18:2) + H+ + CMP | endoplasmic reticulum membrane | - | Hanpo2_15199 | -
t_0210: PE methyltransferase (1-16:0, 2-18:2), endoplasmic reticulum membrane | phosphatidylethanolamine (1-16:0, 2-18:2) + S-adenosyl-L-methionine → phosphatidyl-N-methylethanolamine (1-16:0, 2-18:2) + H+ + S-adenosyl-L-homocysteine | endoplasmic reticulum membrane | - | Hanpo2_78289 | -
t_0258: phosphatidyl-N-methylethanolamine methyltransferase (1-16:0, 2-18:2), endoplasmic reticulum membrane | phosphatidyl-N-methylethanolamine (1-16:0, 2-18:2) + S-adenosyl-L-methionine → phosphatidyl-N,N-dimethylethanolamine (1-16:0, 2-18:2) + H+ + S-adenosyl-L-homocysteine | endoplasmic reticulum membrane | - | Hanpo2_78289 | -
t_0252: phosphatidyl-N,N-dimethylethanolamine methyltransferase (1-16:0, 2-18:2), endoplasmic reticulum membrane | phosphatidyl-N,N-dimethylethanolamine (1-16:0, 2-18:2) + S-adenosyl-L-methionine → phosphatidylcholine (1-16:0, 2-18:2) + H+ + S-adenosyl-L-homocysteine | endoplasmic reticulum membrane | - | Hanpo2_78289 | -
t_0588: phosphatidylethanolamine (1-16:0, 2-18:2) transport, ER membrane-cell envelope | phosphatidylethanolamine (1-16:0, 2-18:2) [endoplasmic reticulum membrane] ⇌ phosphatidylethanolamine (1-16:0, 2-18:2) [cell envelope] | several | - | - | -
t_0222: PE phospholipase B (1-16:0, 2-18:2), cell envelope | phosphatidylethanolamine (1-16:0, 2-18:2) + H2O → linoleate + H+ + 1-acylglycerophosphoethanolamine (16:0) | cell envelope | - | Hanpo2_15456 | -
r_3054: LPE phospholipase B (16:0), cell envelope | H2O + 1-acylglycerophosphoethanolamine (16:0) → H+ + palmitate + sn-glycero-3-phosphoethanolamine | cell envelope | - | Hanpo2_15456 | -
t_0651: phosphatidylethanolamine (1-16:0, 2-18:2) [endoplasmic reticulum membrane] SLIME rxn | phosphatidylethanolamine (1-16:0, 2-18:2) [endoplasmic reticulum membrane] → 0.28044 C18:2 chain [cytoplasm] + 0.71597 phosphatidylethanolamine backbone [cytoplasm] + 0.25642 C16:0 chain [cytoplasm] | several | - | - | -
t_0510: diglyceride (1-16:0, 2-18:2) transport, ER membrane-Golgi membrane | diglyceride (1-16:0, 2-18:2) [endoplasmic reticulum membrane] ⇌ diglyceride (1-16:0, 2-18:2) [Golgi membrane] | several | - | - | -
t_0516: diglyceride (1-16:0, 2-18:2) transport, ER membrane-mitochondrial membrane | diglyceride (1-16:0, 2-18:2) [endoplasmic reticulum membrane] ⇌ diglyceride (1-16:0, 2-18:2) [mitochondrial membrane] | several | - | - | -
t_0528: diglyceride (1-16:0, 2-18:2) transport, ER membrane-nucleus | diglyceride (1-16:0, 2-18:2) [endoplasmic reticulum membrane] ⇌ diglyceride (1-16:0, 2-18:2) [nucleus] | several | - | - | -
t_0534: diglyceride (1-16:0, 2-18:2) transport, ER membrane-cytoplasm | diglyceride (1-16:0, 2-18:2) [endoplasmic reticulum membrane] ⇌ diglyceride (1-16:0, 2-18:2) [cytoplasm] | several | - | - | -
t_0641: 1-acyl-sn-glycerol 3-phosphate (16:0) transport, ER membrane-vacuolar membrane | 1-acyl-sn-glycerol 3-phosphate (16:0) [endoplasmic reticulum membrane] ⇌ 1-acyl-sn-glycerol 3-phosphate (16:0) [vacuolar membrane] | several | - | - | -
r_3244: lysoPA phosphatase (16:0), vacuolar membrane | H2O + 1-acyl-sn-glycerol 3-phosphate (16:0) → phosphate + 1-monoglyceride (16:0) | vacuolar membrane | - | Hanpo2_103253 | -
t_0416: 1-monoglyceride (16:0) transport, ER membrane-vacuolar membrane | 1-monoglyceride (16:0) [endoplasmic reticulum membrane] ⇌ 1-monoglyceride (16:0) [vacuolar membrane] | several | - | - | -
t_0680: palmitate [endoplasmic reticulum membrane] SLIME rxn | palmitate [endoplasmic reticulum membrane] → 0.25743 fatty acid backbone [cytoplasm] + 0.25642 C16:0 chain [cytoplasm] | several | - | - | -
t_0662: phosphatidylcholine (1-16:0, 2-18:1) [endoplasmic reticulum membrane] SLIME rxn | phosphatidylcholine (1-16:0, 2-18:1) [endoplasmic reticulum membrane] → 0.74407 phosphatidylcholine backbone [cytoplasm] + 0.25642 C16:0 chain [cytoplasm] + 0.28246 C18:1 chain [cytoplasm] | several | - | - | -
t_0102: DAG kinase (1-16:0, 2-18:1), endoplasmic reticulum membrane | diglyceride (1-16:0, 2-18:1) + CTP → H+ + phosphatidate (1-16:0, 2-18:1) + CDP | endoplasmic reticulum membrane | - | Hanpo2_46610 | -
t_0114: diacylglycerol acyltransferase (1-16:0, 2-18:1, 3-18:1), endoplasmic reticulum membrane | oleoyl-CoA + diglyceride (1-16:0, 2-18:1) → CoA + triglyceride (1-16:0, 2-18:1, 3-18:1) | endoplasmic reticulum membrane | - | Hanpo2_74573 | -
t_0129: ethanolaminephosphotransferase (1-16:0, 2-18:1), endoplasmic reticulum membrane | diglyceride (1-16:0, 2-18:1) + CDP-ethanolamine → H+ + CMP + phosphatidylethanolamine (1-16:0, 2-18:1) | endoplasmic reticulum membrane | - | Hanpo2_15199 | -
r_3889: phosphatidylethanolamine (1-16:0, 2-18:1) transport, ER membrane-cell envelope | phosphatidylethanolamine (1-16:0, 2-18:1) [endoplasmic reticulum membrane] ⇌ phosphatidylethanolamine (1-16:0, 2-18:1) [cell envelope] | several | - | - | -
r_3050: PE phospholipase B (1-16:0, 2-18:1), cell envelope | H2O + phosphatidylethanolamine (1-16:0, 2-18:1) → H+ + oleate + 1-acylglycerophosphoethanolamine (16:0) | cell envelope | - | Hanpo2_15456 | -
t_0650: phosphatidylethanolamine (1-16:0, 2-18:1) [endoplasmic reticulum membrane] SLIME rxn | phosphatidylethanolamine (1-16:0, 2-18:1) [endoplasmic reticulum membrane] → 0.71799 phosphatidylethanolamine backbone [cytoplasm] + 0.25642 C16:0 chain [cytoplasm] + 0.28246 C18:1 chain [cytoplasm] | several | - | - | -
t_0515: diglyceride (1-16:0, 2-18:1) transport, ER membrane-mitochondrial membrane | diglyceride (1-16:0, 2-18:1) [endoplasmic reticulum membrane] ⇌ diglyceride (1-16:0, 2-18:1) [mitochondrial membrane] | several | - | - | -
t_0527: diglyceride (1-16:0, 2-18:1) transport, ER membrane-nucleus | diglyceride (1-16:0, 2-18:1) [endoplasmic reticulum membrane] ⇌ diglyceride (1-16:0, 2-18:1) [nucleus] | several | - | - | -
t_0533: diglyceride (1-16:0, 2-18:1) transport, ER membrane-cytoplasm | diglyceride (1-16:0, 2-18:1) [endoplasmic reticulum membrane] ⇌ diglyceride (1-16:0, 2-18:1) [cytoplasm] | several | - | - | -
t_0076: 1-acyl-sn-glycerol-3-phosphate acyltransferase (1-18:1, 2-18:1), endoplasmic reticulum membrane | oleoyl-CoA + 1-acyl-sn-glycerol 3-phosphate (18:1) → CoA + phosphatidate (1-18:1, 2-18:1) | endoplasmic reticulum membrane | - | Hanpo2_16181 | -
r_3804: phosphatidate (1-18:1, 2-18:1) transport, ER membrane-Golgi membrane | phosphatidate (1-18:1, 2-18:1) [endoplasmic reticulum membrane] ⇌ phosphatidate (1-18:1, 2-18:1) [Golgi membrane] | several | - | - | -
r_3836: phosphatidate (1-18:1, 2-18:1) transport, ER membrane-vacuolar membrane | phosphatidate (1-18:1, 2-18:1) [endoplasmic reticulum membrane] ⇌ phosphatidate (1-18:1, 2-18:1) [vacuolar membrane] | several | - | - | -
r_2359: PA phosphatase (1-18:1, 2-18:1), vacuolar membrane | H2O + phosphatidate (1-18:1, 2-18:1) → phosphate + diglyceride (1-18:1, 2-18:1) | vacuolar membrane | - | Hanpo2_103253 | -
t_0525: diglyceride (1-18:1, 2-18:1) transport, ER membrane-vacuolar membrane | diglyceride (1-18:1, 2-18:1) [endoplasmic reticulum membrane] ⇌ diglyceride (1-18:1, 2-18:1) [vacuolar membrane] | several | - | - | -
t_0088: CDP-diacylglycerol synthase (1-18:1, 2-18:1), endoplasmic reticulum membrane | H+ + phosphatidate (1-18:1, 2-18:1) + CTP ⇌ diphosphate + CDP-diacylglycerol (1-18:1, 2-18:1) | endoplasmic reticulum membrane | - | Hanpo2_80848 | -
t_0151: PA phosphatase (1-18:1, 2-18:1), endoplasmic reticulum membrane | H2O + phosphatidate (1-18:1, 2-18:1) → phosphate + diglyceride (1-18:1, 2-18:1) | endoplasmic reticulum membrane | - | Hanpo2_90368 | -
t_0100: cholinephosphotransferase (1-18:1, 2-18:1), endoplasmic reticulum membrane | diglyceride (1-18:1, 2-18:1) + CDP-choline → H+ + CMP + phosphatidylcholine (1-18:1, 2-18:1) | endoplasmic reticulum membrane | - | Hanpo2_15199 | -
r_3738: phosphatidylcholine (1-18:1, 2-18:1) transport, ER membrane-lipid particle | phosphatidylcholine (1-18:1, 2-18:1) [endoplasmic reticulum membrane] ⇌ phosphatidylcholine (1-18:1, 2-18:1) [lipid particle] | several | - | - | -
r_3323: PC phospholipase A2 (1-18:1, 2-18:1), lipid particle | H2O + phosphatidylcholine (1-18:1, 2-18:1) → H+ + oleate + 1-acylglycerophosphocholine (18:1) | lipid particle | - | Hanpo2_16477 | -
r_3788: phosphatidylcholine (1-18:1, 2-18:1) transport, ER membrane-mitochondrial membrane | phosphatidylcholine (1-18:1, 2-18:1) [endoplasmic reticulum membrane] ⇌ phosphatidylcholine (1-18:1, 2-18:1) [mitochondrial membrane] | several | - | - | -
r_3884: phosphatidylcholine (1-18:1, 2-18:1) transport, ER membrane-cell envelope | phosphatidylcholine (1-18:1, 2-18:1) [endoplasmic reticulum membrane] ⇌ phosphatidylcholine (1-18:1, 2-18:1) [cell envelope] | several | - | - | -
r_3041: PC phospholipase B (1-18:1, 2-18:1), cell envelope | H2O + phosphatidylcholine (1-18:1, 2-18:1) → H+ + 1-acylglycerophosphocholine (18:1) + oleate | cell envelope | - | Hanpo2_15456 | -
r_3111: PC phospholipase D (1-18:1, 2-18:1), cell envelope | H2O + phosphatidylcholine (1-18:1, 2-18:1) → choline + H+ + phosphatidate (1-18:1, 2-18:1) | cell envelope | - | Hanpo2_97364 | -
t_0543: phosphatidate (1-18:1, 2-18:1) transport, ER membrane-cell envelope | phosphatidate (1-18:1, 2-18:1) [endoplasmic reticulum membrane] ⇌ phosphatidate (1-18:1, 2-18:1) [cell envelope] | several | - | - | -
t_0179: PC phospholipase B (1-18:1, 2-18:1), endoplasmic reticulum membrane | H2O + phosphatidylcholine (1-18:1, 2-18:1) → H+ + oleate + 1-acylglycerophosphocholine (18:1) | endoplasmic reticulum membrane | - | Hanpo2_102080 | -
t_0666: phosphatidylcholine (1-18:1, 2-18:1) [endoplasmic reticulum membrane] SLIME rxn | phosphatidylcholine (1-18:1, 2-18:1) [endoplasmic reticulum membrane] → 0.77011 phosphatidylcholine backbone [cytoplasm] + 0.56492 C18:1 chain [cytoplasm] | several | - | - | -
t_0106: DAG kinase (1-18:1, 2-18:1), endoplasmic reticulum membrane | diglyceride (1-18:1, 2-18:1) + CTP → H+ + phosphatidate (1-18:1, 2-18:1) + CDP | endoplasmic reticulum membrane | - | Hanpo2_46610 | -
t_0555: phosphatidate (1-18:1, 2-18:1) transport, ER membrane-mitochondrial membrane | phosphatidate (1-18:1, 2-18:1) [endoplasmic reticulum membrane] ⇌ phosphatidate (1-18:1, 2-18:1) [mitochondrial membrane] | several | - | - | -
t_0094: CDP-diacylglycerol synthase (1-18:1, 2-18:1), mitochondrial membrane | phosphatidate (1-18:1, 2-18:1) + CTP + H+ ⇌ CDP-diacylglycerol (1-18:1, 2-18:1) + diphosphate | mitochondrial membrane | - | Hanpo2_80848 | -
t_0231: phosphatidylglycerolphosphate synthase (1-18:1, 2-18:1), mitochondrial membrane | CDP-diacylglycerol (1-18:1, 2-18:1) + glycerol 3-phosphate → 3-(3-sn-phosphatidyl)-sn-glycerol 1-phosphate (1-18:1, 2-18:1) + H+ + CMP | mitochondrial membrane | - | Hanpo2_49985 | -
t_0122: diacylglycerol acyltransferase (1-18:1, 2-18:1, 3-18:1), endoplasmic reticulum membrane | oleoyl-CoA + diglyceride (1-18:1, 2-18:1) → CoA + triglyceride (1-18:1, 2-18:1, 3-18:1) | endoplasmic reticulum membrane | - | Hanpo2_74573 | -
t_0133: ethanolaminephosphotransferase (1-18:1, 2-18:1), endoplasmic reticulum membrane | diglyceride (1-18:1, 2-18:1) + CDP-ethanolamine → H+ + CMP + phosphatidylethanolamine (1-18:1, 2-18:1) | endoplasmic reticulum membrane | - | Hanpo2_15199 | -
r_3892: phosphatidylethanolamine (1-18:1, 2-18:1) transport, ER membrane-cell envelope | phosphatidylethanolamine (1-18:1, 2-18:1) [endoplasmic reticulum membrane] ⇌ phosphatidylethanolamine (1-18:1, 2-18:1) [cell envelope] | several | - | - | -
r_3053: PE phospholipase B (1-18:1, 2-18:1), cell envelope | H2O + phosphatidylethanolamine (1-18:1, 2-18:1) → H+ + oleate + 1-acylglycerophosphoethanolamine (18:1) | cell envelope | - | Hanpo2_15456 | -
t_0213: PE methyltransferase (1-18:1, 2-18:1), endoplasmic reticulum membrane | S-adenosyl-L-methionine + phosphatidylethanolamine (1-18:1, 2-18:1) → H+ + S-adenosyl-L-homocysteine + phosphatidyl-N-methylethanolamine (1-18:1, 2-18:1) | endoplasmic reticulum membrane | - | Hanpo2_78289 | -
t_0261: phosphatidyl-N-methylethanolamine methyltransferase (1-18:1, 2-18:1), endoplasmic reticulum membrane | S-adenosyl-L-methionine + phosphatidyl-N-methylethanolamine (1-18:1, 2-18:1) → H+ + S-adenosyl-L-homocysteine + phosphatidyl-N,N-dimethylethanolamine (1-18:1, 2-18:1) | endoplasmic reticulum membrane | - | Hanpo2_78289 | -
t_0255: phosphatidyl-N,N-dimethylethanolamine methyltransferase (1-18:1, 2-18:1), endoplasmic reticulum membrane | S-adenosyl-L-methionine + phosphatidyl-N,N-dimethylethanolamine (1-18:1, 2-18:1) → H+ + S-adenosyl-L-homocysteine + phosphatidylcholine (1-18:1, 2-18:1) | endoplasmic reticulum membrane | - | Hanpo2_78289 | -
t_0654: phosphatidylethanolamine (1-18:1, 2-18:1) [endoplasmic reticulum membrane] SLIME rxn | phosphatidylethanolamine (1-18:1, 2-18:1) [endoplasmic reticulum membrane] → 0.74403 phosphatidylethanolamine backbone [cytoplasm] + 0.56492 C18:1 chain [cytoplasm] | several | - | - | -
t_0519: diglyceride (1-18:1, 2-18:1) transport, ER membrane-mitochondrial membrane | diglyceride (1-18:1, 2-18:1) [endoplasmic reticulum membrane] ⇌ diglyceride (1-18:1, 2-18:1) [mitochondrial membrane] | several | - | - | -
t_0531: diglyceride (1-18:1, 2-18:1) transport, ER membrane-nucleus | diglyceride (1-18:1, 2-18:1) [endoplasmic reticulum membrane] ⇌ diglyceride (1-18:1, 2-18:1) [nucleus] | several | - | - | -
t_0537: diglyceride (1-18:1, 2-18:1) transport, ER membrane-cytoplasm | diglyceride (1-18:1, 2-18:1) [endoplasmic reticulum membrane] ⇌ diglyceride (1-18:1, 2-18:1) [cytoplasm] | several | - | - | -
t_0128: dihydroxyacetone phosphate acyltransferase (18:1), endoplasmic reticulum membrane | oleoyl-CoA + dihydroxyacetone phosphate → CoA + acylglycerone phosphate (18:1) | endoplasmic reticulum membrane | - | Hanpo2_16530 | -
t_0137: glycerol-3-phosphate acyltransferase (18:1), endoplasmic reticulum membrane | oleoyl-CoA + glycerol 3-phosphate → CoA + 1-acyl-sn-glycerol 3-phosphate (18:1) | endoplasmic reticulum membrane | - | Hanpo2_16530 | -
t_0643: 1-acyl-sn-glycerol 3-phosphate (18:1) transport, ER membrane-vacuolar membrane | 1-acyl-sn-glycerol 3-phosphate (18:1) [endoplasmic reticulum membrane] ⇌ 1-acyl-sn-glycerol 3-phosphate (18:1) [vacuolar membrane] | several | - | - | -
r_3247: lysoPA phosphatase (18:1), vacuolar membrane | H2O + 1-acyl-sn-glycerol 3-phosphate (18:1) → phosphate + 1-monoglyceride (18:1) | vacuolar membrane | - | Hanpo2_103253 | -
t_0418: 1-monoglyceride (18:1) transport, ER membrane-vacuolar membrane | 1-monoglyceride (18:1) [endoplasmic reticulum membrane] ⇌ 1-monoglyceride (18:1) [vacuolar membrane] | several | - | - | -
r_1257: S-methylmethionine permease | H+ [extracellular] + S-methyl-L-methionine [extracellular] → H+ [cytoplasm] + S-methyl-L-methionine [cytoplasm] | several | - | Hanpo2_15786 or Hanpo2_15788 | -
r_1258: sodium proton antiporter | H+ [extracellular] + sodium [cytoplasm] ⇌ H+ [cytoplasm] + sodium [extracellular] | several | - | Hanpo2_17076 or Hanpo2_17264 or Hanpo2_41848 | -
r_1262: spermine transport | H+ [cytoplasm] + spermine [extracellular] ⇌ H+ [extracellular] + spermine [cytoplasm] | several | - | Hanpo2_15745 or Hanpo2_16711 or Hanpo2_16818 or Hanpo2_17539 or OLD_rhto_RHTO_02184 | 9920864
r_1263: spermine transport | H+ [vacuole] + spermine [cytoplasm] ⇌ H+ [cytoplasm] + spermine [vacuole] | several | - | Hanpo2_15745 or Hanpo2_16711 or Hanpo2_16818 or Hanpo2_17539 or OLD_rhto_RHTO_02184 | 11171066
r_1739: diamine transaminase | acetyl-CoA + spermine → CoA + H+ + N(1)-acetylspermine | cytoplasm | - | Hanpo2_94234 | -
r_1266: sulfate uniport | sulphate [extracellular] → sulphate [cytoplasm] | several | - | Hanpo2_15343 | -
r_4329: Putative sulfate transporter YPR003C | sulphate [cytoplasm] ⇌ sulphate [endoplasmic reticulum] | several | - | Hanpo2_48086 | -
r_1271: UDPgalactose transport | UDP-D-galactose [cytoplasm] → UDP-D-galactose [Golgi] | several | - | Hanpo2_98534 | 11284009
r_1272: uracil transport | H+ [extracellular] + uracil [extracellular] → H+ [cytoplasm] + uracil [cytoplasm] | several | - | Hanpo2_95826 | -
r_1095: yUMP synthetase | ribose-5-phosphate + uracil ⇌ H2O + pseudouridine 5'-phosphate | cytoplasm | 5.4.99.-, 5.4.99.25, 5.4.99.44, 5.4.99.45 | Hanpo2_16247 or Hanpo2_82848 or Hanpo2_83994 or OLD_rhto_RHTO_00892 | -
r_1273: urea transport | 2 H+ [extracellular] + urea [extracellular] ⇌ 2 H+ [cytoplasm] + urea [cytoplasm] | several | - | Hanpo2_16385 or Hanpo2_46928 or Hanpo2_78322 or Hanpo2_94404 | -
r_1274: uridine transport | H+ [extracellular] + uridine [extracellular] → H+ [cytoplasm] + uridine [cytoplasm] | several | - | Hanpo2_95826 | 10827169
r_1275: UTP transport | FMN [mitochondrion] + H+ [cytoplasm] + UMP [mitochondrion] + UTP [cytoplasm] → FMN [cytoplasm] + H+ [mitochondrion] + UMP [cytoplasm] + UTP [mitochondrion] | several | - | Hanpo2_15250 | 16844075
r_1276: UTP/UMP antiport | 2 H+ [cytoplasm] + UMP [mitochondrion] + UTP [cytoplasm] → 2 H+ [mitochondrion] + UMP [cytoplasm] + UTP [mitochondrion] | several | - | Hanpo2_15250 | 16194150
r_1277: water diffusion | H2O [extracellular] ⇌ H2O [cytoplasm] | several | - | Hanpo2_16748 | 9765289
r_1278: zymosterol transport | zymosterol [extracellular] ⇌ zymosterol [cell envelope] | several | - | Hanpo2_15386 | 12077145
r_1603: 4-amino-5-hydroxymethyl-2-methylpyrimidine synthetase | 5'-phosphoribosyl-5-aminoimidazole + 2 H+ → 4-amino-5-hydroxymethyl-2-methylpyrimidine + glycolaldehyde + phosphate | cytoplasm | - | Hanpo2_47120 | -
r_1623: 5-formethyltetrahydrofolate cyclo-ligase | 5-formyltetrahydrofolic acid + ATP → 5,10-methenyl-THF + ADP + phosphate | mitochondrion | - | Hanpo2_88534 | -
r_1624: 5-formyltetrahydrofolate:10-formyltetrahydrofolate isomerase | 5-formyltetrahydrofolic acid + ATP + H2O → 10-formyl-THF + ADP + H+ + phosphate | cytoplasm | - | Hanpo2_88534 | -
r_1667: bicarbonate formation | CO2 + H2O ⇌ bicarbonate + H+ | cytoplasm | - | Hanpo2_42796 | -
r_1696: CO2 transport | CO2 [cytoplasm] ⇌ CO2 [mitochondrion] | several | - | - | -
r_1697: CO2 transport | CO2 [cytoplasm] ⇌ CO2 [extracellular] | several | - | - | -
r_1748: dolichol phosphate transport | dolichyl phosphate [cytoplasm] ⇌ dolichyl phosphate [endoplasmic reticulum] | several | - | - | -
r_4170: UDP-N-acetyl-D-glucosamine:dolichyl-phosphate N-acetyl-D-glucosamine phosphotransferase | dolichyl phosphate + UDP-N-acetyl-alpha-D-glucosamine ⇌ N-Acetyl-D-glucosaminyldiphosphodolichol + UMP | endoplasmic reticulum | 2.7.8.15 | Hanpo2_99689 | -
r_4250: Dolichyl-diphosphate phosphohydrolase | H2O + Dolichyl diphosphate ⇌ dolichyl phosphate + phosphate | endoplasmic reticulum | 3.6.1.43 | Hanpo2_38952 | -
r_4253: dolichyl beta-D-glucosyl phosphate:D-Glc-alpha-(1->3)-D-Glc-alpha-(1->3)-D-Man-alpha-(1->2)-D-Man-alpha-(1->2)-D-Man-alpha-(1->3)-[D-Man-alpha-(1->2)-D-Man-alpha-(1->3)-[D-Man-alpha-(1->2)-D-Man-alpha-(1->6)]-D-Man-alpha-(1->6)]-D-Man-beta-(1->4)-D-GlcNAc-beta-(1->4)-D-GlcNAc-diphosphodolichol alpha-1,2-glucosyltransferase | Dolichyl beta-D-glucosyl phosphate + G10599 ⇌ dolichyl phosphate + H+ + G00008 | endoplasmic reticulum | 2.4.1.256 | Hanpo2_102448 | -
r_4320: dolichyl beta-D-glucosyl phosphate:D-Man-alpha-(1->2)-D-Man-alpha-(1->2)-D-Man-alpha-(1->3)-[D-Man-alpha-(1->2)-D-Man-alpha-(1->3)-[D-Man-alpha-(1->2)-D-Man-alpha-(1->6)]-D-Man-alpha-(1->6)]-D-Man-beta-(1->4)-D-GlcNAc-beta-(1->4)-D-GlcNAc-diphosphodolichol alpha-1,3-glucosyltransferase | Dolichyl beta-D-glucosyl phosphate + G00007 ⇌ dolichyl phosphate + H+ + G10598 | endoplasmic reticulum | 2.4.1.267 | Hanpo2_92522 | -
r_4321: dolichyl beta-D-glucosyl phosphate:D-Glc-alpha-(1->3)-D-Man-alpha-(1->2)-D-Man-alpha-(1->2)-D-Man-alpha-(1->3)-[D-Man-alpha-(1->2)-D-Man-alpha-(1->3)-[D-Man-alpha-(1->2)-D-Man-alpha-(1->6)]-D-Man-alpha-(1->6)]-D-Man-beta-(1->4)-D-GlcNAc-beta-(1->4)-D-GlcNAc-diphosphodolichol alpha-1,3-glucosyltransferase | Dolichyl beta-D-glucosyl phosphate + G10598 ⇌ dolichyl phosphate + H+ + G10599 | endoplasmic reticulum | 2.4.1.265 | Hanpo2_97123 | -
r_4328: UDPglucose:dolichyl-phosphate beta-D-glucosyltransferase | dolichyl phosphate + UDP-D-glucose ⇌ UDP + Dolichyl beta-D-glucosyl phosphate | endoplasmic reticulum | 2.4.1.117 | Hanpo2_95867 | -
r_4240: Dolichyl-diphosphooligosaccharide--protein glycosyltransferase subunit STT3 (Oligosaccharyl transferase subunit STT3) (EC 2.4.99.18) | Protein asparagine + G00008 ⇌ H+ + Dolichyl diphosphate + G00009 | endoplasmic reticulum | 2.4.99.18 | Hanpo2_16529 | -
r_4241: Mannosyl-oligosaccharide glucosidase (EC 3.2.1.106) (Processing A-glucosidase I) (Glucosidase I) | H2O + G00009 ⇌ G00171 + D-glucose | endoplasmic reticulum | 3.2.1.106 | Hanpo2_17359 | -
r_4165: Glucosidase 2 subunit alpha (EC 3.2.1.84) (Alpha-glucosidase II subunit alpha) (Glucosidase II subunit alpha) (Reversal of TOR2 lethality protein 2) | H2O + G00171 ⇌ D-glucose + G00010 | endoplasmic reticulum | 3.2.1.84 | Hanpo2_102982 | -
r_4166: Glucosidase 2 subunit alpha (EC 3.2.1.84) (Alpha-glucosidase II subunit alpha) (Glucosidase II subunit alpha) (Reversal of TOR2 lethality protein 2) | H2O + G00010 ⇌ D-glucose + G00011 | endoplasmic reticulum | 3.2.1.84 | Hanpo2_102982 | -
r_4271: Endoplasmic reticulum mannosyl-oligosaccharide 1,2-alpha-mannosidase (EC 3.2.1.113) (ER alpha-1,2-mannosidase) (Man(9)-alpha-mannosidase) | 4 H2O + G00011 ⇌ G00012 + 4 D-mannose | endoplasmic reticulum | 3.2.1.113, 3.2.1.- | Hanpo2_81702 | -
r_4272: alpha 1,2-mannosyloligosaccharide alpha-D-mannohydrolase | H2O + G00011 ⇌ G10694 + D-mannose | endoplasmic reticulum | 3.2.1.113, 3.2.1.- | Hanpo2_81702 | -
r_4242: Initiation-specific alpha-1,6-mannosyltransferase (EC 2.4.1.232) (Outer chain elongation protein 1) | GDP-alpha-D-mannose + G10694 ⇌ H+ + GDP + G01813 | endoplasmic reticulum | 2.4.1.232 | Hanpo2_102327 | -
r_1754: ergosta-5,6,22,24,(28)-tetraen-3beta-ol transport | ergosta-5,7,22,24(28)-tetraen-3beta-ol [cytoplasm] ⇌ ergosta-5,7,22,24(28)-tetraen-3beta-ol [endoplasmic reticulum] | several | - | - | -
r_1766: farnesyl diphosphate transport | farnesyl diphosphate [cytoplasm] ⇌ farnesyl diphosphate [mitochondrion] | several | - | - | -
r_1794: formate transport | formate [mitochondrion] → formate [cytoplasm] | several | - | - | -
r_1825: H+ diffusion | H+ [cytoplasm] ⇌ H+ [endoplasmic reticulum] | several | - | - | -
r_1887: L-glutamate 5-semialdehyde dehydratase | L-glutamic 5-semialdehyde ⇌ 1-pyrroline-5-carboxylate + H+ + H2O | cytoplasm | - | - | -
r_1898: L-isoleucine transport | L-isoleucine [mitochondrion] → L-isoleucine [cytoplasm] | several | - | - | -
r_1932: mannan transport | mannan [cytoplasm] ⇌ mannan [endoplasmic reticulum] | several | - | - | -
r_1964: NADPH transport | NADPH [cytoplasm] ⇌ NADPH [endoplasmic reticulum] | several | - | - | -
r_1965: NH3 transport | ammonium [cytoplasm] ⇌ ammonium [mitochondrion] | several | - | - | -
r_1977: O2 transport | oxygen [cytoplasm] ⇌ oxygen [endoplasmic reticulum] | several | - | - | -
r_1978: O2 transport | oxygen [cytoplasm] ⇌ oxygen [mitochondrion] | several | - | - | -
r_1979: O2 transport | oxygen [extracellular] ⇌ oxygen [cytoplasm] | several | - | - | -
r_1980: O2 transport | oxygen [cytoplasm] ⇌ oxygen [peroxisome] | several | - | - | -
r_2022: protoporphyrinogen IX transport | protoporphyrinogen [cytoplasm] ⇌ protoporphyrinogen [mitochondrion] | several | - | - | -
r_2030: pyrimidine phosphatase | 5-amino-6-(5-phosphoribitylamino)uracil + H2O → 5-amino-6-(D-ribitylamino)uracil + phosphate | cytoplasm | - | - | -
r_2053: squalene transport | squalene [cytoplasm] ⇌ squalene [endoplasmic reticulum] | several | - | - | -
r_2054: squalene-2,3-epoxide transport | (S)-2,3-epoxysqualene [endoplasmic reticulum] ⇌ (S)-2,3-epoxysqualene [cytoplasm] | several | - | - | -
r_2064: thiamin phosphatase | H2O + TMP → phosphate + thiamine | cytoplasm | - | Hanpo2_75774 or Hanpo2_76934 | -
r_2079: trehalose transporter | H+ [cytoplasm] + trehalose [cytoplasm] ⇌ H+ [extracellular] + trehalose [extracellular] | several | - | Hanpo2_15361 | 10957961
r_2094: water diffusion | H2O [cytoplasm] ⇌ H2O [endoplasmic reticulum] | several | - | - | -
r_2096: water diffusion | H2O [cytoplasm] ⇌ H2O [mitochondrion] | several | - | - | -
r_2098: water diffusion | H2O [cytoplasm] ⇌ H2O [peroxisome] | several | - | - | -
r_2248: 2-enoyl-CoA hydratase (3-hydroxydecanoyl-CoA) | H2O + trans-dec-2-enoyl-CoA → (R)-3-hydroxydecanoyl-CoA | peroxisome | 1.1.1.n12, 4.2.1.119 | Hanpo2_16776 or OLD_rhto_RHTO_03342 | 12697341
r_2266: 3-hydroxyacyl-CoA dehydrogenase (3-oxodecanoyl-CoA) | (R)-3-hydroxydecanoyl-CoA + NAD → 3-oxodecanoyl-CoA + H+ + NADH | peroxisome | 1.1.1.n12, 4.2.1.119 | Hanpo2_16776 or OLD_rhto_RHTO_03342 | 12697341
r_2249: 2-enoyl-CoA hydratase (3-hydroxydodecanoyl-CoA) | H2O + trans-dodec-2-enoyl-CoA → (R)-3-hydroxylauroyl-CoA | peroxisome | 1.1.1.n12, 4.2.1.119 | Hanpo2_16776 or OLD_rhto_RHTO_03342 | 12697341
r_2267: 3-hydroxyacyl-CoA dehydrogenase (3-oxododecanoyl-CoA) | (R)-3-hydroxylauroyl-CoA + NAD → 3-oxolauroyl-CoA + H+ + NADH | peroxisome | 1.1.1.n12, 4.2.1.119 | Hanpo2_16776 or OLD_rhto_RHTO_03342 | 12697341
r_2250: 2-enoyl-CoA hydratase (3-hydroxytetradecanoyl-CoA) | H2O + trans-tetradec-2-enoyl-CoA → (S)-3-hydroxytetradecanoyl-CoA | peroxisome | 1.1.1.n12, 4.2.1.119 | Hanpo2_16776 or OLD_rhto_RHTO_03342 | 12697341
r_0057: 3-hydroxyacyl-CoA dehydrogenase (3-oxotetradecanoyl-CoA) | (S)-3-hydroxytetradecanoyl-CoA + NAD → 3-oxotetradecanoyl-CoA + H+ + NADH | peroxisome | 1.1.1.n12, 4.2.1.119 | Hanpo2_16776 or OLD_rhto_RHTO_03342 | -
r_2251: 2-enoyl-CoA hydratase (3-hydroxyhexadecanoyl-CoA) | H2O + hexadec-2-enoyl-CoA → (S)-3-hydroxypalmitoyl-CoA | peroxisome | 1.1.1.n12, 4.2.1.119 | Hanpo2_16776 or OLD_rhto_RHTO_03342 | 12697341
r_2268: 3-hydroxyacyl-CoA dehydrogenase (3-oxohexadecanoyl-CoA) | (S)-3-hydroxypalmitoyl-CoA + NAD → 3-oxopalmitoyl-CoA + H+ + NADH | peroxisome | 1.1.1.n12, 4.2.1.119 | Hanpo2_16776 or OLD_rhto_RHTO_03342 | 12697341